MNXR198761: FMN exchange

Reaction: FMN [side 1] = FMN [side 2]
Mass and charge balanced. Transport between compartments.
Compounds:
- FMN (MNXM1364147; chebi:17621), C17H21N4O9P, charge 0, SMILES CC1=C(C)C=C2C(=C1)N=C1C(=O)NC(=O)N=C1N2C[C@H](O)[C@H](O)[C@H](O)COP(=O)(O)O

The same reaction in each source database:
- BiGG EX_fmn_e (FMN exchange): FMN C17H19N4O9P [model boundary] = FMN C17H19N4O9P [extracellular]
- BiGG FMNt (FMN transporter, periplasm): FMN C17H19N4O9P [periplasm] = FMN C17H19N4O9P [cytosol]
- BiGG FMNt_h (FMN transport from the cytosol to the plastid): FMN C17H19N4O9P [chloroplast] = FMN C17H19N4O9P [cytosol]
- BiGG FMNtex (FMN transport, outer membrane): FMN C17H19N4O9P [extracellular] = FMN C17H19N4O9P [periplasm]
- ModelSEED rxn31949 (FMN transport; TR_met822_c_v): FMN [inside] = FMN [outside]
- ModelSEED rxn31953 (FMN transport; TR_met822_c_p): FMN [inside] = FMN [outside]
- ModelSEED rxn38804 (FMN transport (Peroxisomal); FMN transport; TRANS-RXNBWI-4.cx): FMN [inside] = FMN [outside]
